A biosynthetic gene cluster
Organism: Streptomyces galbus (NCBI taxon 33898)
Biosynthetic class: PKS, Iterative type I
Locus: GU300145.1. Evidence linking the locus to the compound: Knock-out studies
Annotation: completeness complete, quality questionable.

GalABC is proposed as a novel type of PKS: bacterial highly-reducing type iterative PKS incorporating methylmalonyl-CoA with highly programmed beta-keto group modifications, a discrete AT, and no distinctive releasing domain.

Genes, in cluster order
ADE22325.1 (188 aa, - strand): transcriptional regulator
ADE22326.1 (268 aa, + strand): dehydrogenase. predicted role: biosynthetic, additional; domain order PKS_KR
ADE22327.1 (353 aa, + strand): oxidoreductase. predicted role: biosynthetic, additional
ADE22328.1 (305 aa, + strand): hydrolase. predicted role: biosynthetic, additional
ADE22329.1 (354 aa, - strand): DNA binding protein. predicted role: regulatory
ADE22330.1 (409 aa, + strand): O-methyltransferase. predicted role: biosynthetic, additional
galG (ADE22331.1; 220 aa, + strand): GalG. predicted role: biosynthetic, additional; domains Methyltransf_3
galH (ADE22332.1; 384 aa, - strand): GalH. predicted role: biosynthetic, additional
galI (ADE22333.1; 369 aa, - strand): GalI. predicted role: biosynthetic, additional; domains Acyl-CoA_dh_N, Acyl-CoA_dh_M, Acyl-CoA_dh_1
galJ (ADE22334.1; 100 aa, - strand): GalJ. predicted role: biosynthetic, additional; domain order PP-binding
galK (ADE22335.1; 296 aa, - strand): GalK. predicted role: biosynthetic, additional
galE (ADE22336.1; 361 aa, - strand): Rieske domain protein
galD (ADE22337.1; 490 aa, - strand): cytochrome P450-type monooxygenase. role: activation / processing (shown by knock-out); domains p450
galC (ADE22338.1; 311 aa, - strand): KS fold with no cysteine catalytic residue; a partner of GalB. role: scaffold biosynthesis (shown by knock-out); domains ksIII
galB (ADE22339.1; 2048 aa, - strand): iterative type I PKS (highly reducing type). role: scaffold biosynthesis (shown by knock-out); domain order PKS_KS(Hybrid-KS) - PKS_KR
galA (ADE22340.1; 501 aa, - strand): standing alone acyltransferase working with iterative type I PKS, GalB. role: scaffold biosynthesis; domain order PKS_AT - PP-binding
ADE22341.1 (505 aa, + strand): oxidoreductase. predicted role: biosynthetic, additional
ADE22342.1 (279 aa, - strand): transcriptional regulator. predicted role: regulatory
ADE22343.1 (321 aa, + strand): dehydratase
ADE22344.1 (445 aa, + strand): transport protein
ADE22345.1 (444 aa, + strand): dehydratase. predicted role: biosynthetic, additional
ADE22346.1 (358 aa, - strand): transcriptional regulator
ADE22347.1 (190 aa, - strand): transcriptional regulator. predicted role: regulatory
ADE22348.1 (287 aa, + strand): lipoprotein
ADE22349.1 (199 aa, + strand): peptidase
ADE22350.1 (150 aa, + strand): unknown
ADE22351.1 (315 aa, - strand): fatty acid desaturase
ADE22352.1 (336 aa, - strand): oxidoreductase. predicted role: other
ADE22353.1 (379 aa, + strand): unknown
ADE22354.1 (323 aa, - strand): unknown

References: PMID 20662933, PMID 25336658

This cluster makes rustmicin (MIBiG BGC0000065).

Compounds
rustmicin: C21H32O6, 380.2199 Da; SMILES CC[C@@H]1OC(=O)[C@H](C)C(=O)[C@](O)(CO)C\C(OC)=C\[C@@H](C)CC(=C)\C=C1/C; bioactivity: antifungal; database ids npatlas:NPA017893